BIRC8 (baculoviral IAP repeat containing 8)
Signalling relations curated in SPIKE. Organism: Homo sapiens.

Member of: IAP-fam (family); BIRC (family)
Interacts with: UBE2D4 (Y2H) [PMID 19549727]; ZMYND10 (Y2H) [PMID 19549727]; UBE2V1 (Y2H) [PMID 19549727]; UBE2E1 (Y2H) [PMID 19549727]; UBE2D2 (Y2H) [PMID 19549727]; UBE2D3 (Y2H) [PMID 19549727]; UBE2D1 (Y2H) [PMID 19549727]